A biochemical reaction

## Equation
S-Adenosyl-L-methionine + 16-Methoxy-2,3-dihydro-3-hydroxytabersonine <=> S-Adenosyl-L-homocysteine + Desacetoxyvindoline

## Compounds
* S-Adenosyl-L-methionine (C00019, C15H22N6O5S)
* S-Adenosyl-L-homocysteine (C00021, C14H20N6O5S)
* Desacetoxyvindoline (C02673, C23H30N2O4)
* 16-Methoxy-2,3-dihydro-3-hydroxytabersonine (C04578, C22H28N2O4)

## Substrate-product pairs
* S-Adenosyl-L-methionine / S-Adenosyl-L-homocysteine (RC00003)
* Desacetoxyvindoline / 16-Methoxy-2,3-dihydro-3-hydroxytabersonine (RC00113)

## Pathways
* Indole alkaloid biosynthesis (map00901)
* Metabolic pathways (map01100)
* Biosynthesis of secondary metabolites (map01110)

## Modules
* Vinblastine biosynthesis, geissoschizine => vinblastine (M00965)

Name of this reaction: S-adenosyl-L-methionine:16-methoxy-2,3-dihydro-3-hydroxytabersonine N-methyltransferase
KEGG reaction R04013

## Enzymes
* 3-hydroxy-16-methoxy-2,3-dihydrotabersonine N-methyltransferase (EC 2.1.1.99)

## Orthologs
* 3-hydroxy-16-methoxy-2,3-dihydrotabersonine N-methyltransferase (NMT, K21896)

## Comment
* irreversible
* Ref:1. DEVLIN Biochemistry 5th, p.805

## Cross-references
* RHEA: 11339
